Organism: Homo sapiens
Source: TRRUST v2
Content: regulatory links found by sentence-based text mining and checked by hand

Targets, direction not stated (1):
- TP53 (tumor protein p53): PMID 11528400, 17499002, 17875722, 19910468

Transcription factor: MDM4 (MDM4 regulator of p53)
